Pathway figure: Working model
Paper: Absence of miR-146a in Podocytes Increases Risk of Diabetic Glomerulopathy via Up-regulation of ErbB4 and Notch-1. Ha Won Lee, et al. J Biol Chem. 2017 Jan 13;292(2):732-747. PMC5241746, F10
Automatic matches of the figure's words to Homo sapiens gene names (unchecked): ERBB4, NOTCH1, EGFR
Automatic matches of the figure's words to Mus musculus gene names (unchecked): Erbb4, Notch1, Egfr

Caption: Working model. A diagram showing our working model. Under homeostatic conditions of normoglycemia, podocyte expressed miR-146a suppresses expression of Notch-1 and ErbB4 to maintain healthy cells. Diabetic milieu, including TGF-β1 (and MCP-1), induces MCP1 and MCPIP1 in podocytes, which decreases miR-146a levels. This results in de-repression of Notch-1 and ErbB4, which together with EGFR, induce podocyte injury. Blocking this signaling pathway with ErbB4/EGFR inhibitors suppresses the harmful signaling and decreases podocyte injury in vitro and glomerulopathy in vivo.
